S-adenosylmethioninamine biosynthesis in Xanthomonas campestris pv. campestris (strain B100)

Class: Amine and polyamine biosynthesis

Sub-pathway: S-adenosylmethioninamine from S-adenosyl-L-methionine
Step 1 of 1: S-adenosylmethionine decarboxylase proenzyme, gene speD (xcc-b100_0503), UniProt B0RN02, EC 4.1.1.50
  S-adenosyl-L-methionine + H(+) = S-adenosyl 3-(methylsulfanyl)propylamine + CO2 [RHEA:15981]
  Cofactors: pyruvate
  Function: Catalyzes the decarboxylation of S-adenosylmethionine to S-adenosylmethioninamine (dcAdoMet), the propylamine donor required for the synthesis of the polyamines spermine and spermidine from the diamine putrescine.
  Evidence for the pathway: by sequence model
